# hsa-miR-6893-3p

Organism: Mus musculus
Source: miRTarBase
Content: experimentally tested microRNA to target interactions; genes are those of the organism named

Weak evidence from HITS-CLIP聽, PMID 24038734 (1):
- Ankrd69 (ankyrin repeat domain 69)
